Organism: Erwinia carotovora subsp. atroseptica SCRI1043
Source: RegPrecise 3
Regulator type: Transcription factor
Regulation mode: activator (repressor)
Size: 5 genes in 4 operons
Method: comparative genomics reconstruction; positions are relative to the first gene's start codon

Regulated operons:
Operon COG2814
  Sites: GTGTATAAAAATTTTGCCGA at -90 (score 4); TAGTAATTTATACTTTACAC at -68 (score 5)
  COG2814 (ECA3884): Predicted tyrosine transporter, COG2814 family
Operon aroF-tyrA
  Sites: TGGTAATTTTTTATTTACAC at -156 (score 5.2); GTGGATTTAAATCTTTACGG at -133 (score 4.6)
  aroF (ECA3352): 2-keto-3-deoxy-D-arabino-heptulosonate-7-phosphate synthase (EC 2.5.1.54)
  tyrA (ECA3351): Chorismate mutase I (EC 5.4.99.5) / Cyclohexadienyl dehydrogenase (EC 1.3.1.12)(EC 1.3.1.43)
Operon tyrP
  Site: GTGTAAATATAAAATTACAC at -235 (score 5.8)
  tyrP (ECA1218): Tyrosine-specific transport protein
Operon aroP
  Site: CCGTAAAAATAAAATTACAC at -93 (score 5.4)
  aroP (ECA3791): Aromatic amino acid transport protein AroP

Regulon: TyrR regulon
Biological process: Aromatic amino acid metabolism
Effector: Tyrosine; Phenylalanine
Regulator family: TyrR
Regulator locus tag: ECA1989
Regulog: TyrR - Enterobacteriales
